Complex: Collagen type XXVI trimer
Organism: Mus musculus
Complex Portal accession: CPX-3007
Also called: Type XXVI collagen
Assembly: Homotrimer

Expressed in undifferentiated mesenchymal cells and may play a role in the epithelial-mesenchymal transition.

Properties: Triple-helices consisting of about 1000 amino acids per chain forming a coiled coil structure. Each polypeptide forms a left-handed helix in which every third residue, glycine, comes into the centre of the superhelix.

Gene Ontology: collagen type XXVI trimer (GO:1990324); extracellular matrix structural constituent (GO:0005201)

Components:
1. Col26a1 (Collagen alpha-1(XXVI) chain, UniProt Q91VF6), 3 copies

Evidence: biological system reconstruction evidence based on inference from background scientific knowledge used in manual assertion (ECO:0005547)
References: PMID 1916105, PMID 17876790, PMID 29853175